resorcinol
Ovis aries, Comparative Toxicogenomics Database, MeSH C031389

Effects on cell and tissue processes:
- resorcinol results in decreased alditol:NADP+ 1-oxidoreductase activity, in Kidney (PMID 28557170)
